MNXR200673: reaction in the MetaNetX namespace

Reaction: a [tissue factor]-[factor VII] complex = a tissue factor + a factor VII
Not balanced or not checked.

The same reaction in each source database:
- MetaCyc RXN66-680: a factor VII + a tissue factor => a [tissue factor]-[factor VII] complex
